Organism: Homo sapiens
Source: TRRUST v2
Content: regulatory links found by sentence-based text mining and checked by hand

Repressed targets (1):
- HDAC9 (histone deacetylase 9): PMID 18332107

Targets, direction not stated (1):
- DNMT3A (DNA methyltransferase 3 alpha): PMID 19139273

Transcription factor: SALL3 (spalt like transcription factor 3)
